Adenosine Nucleotides Degradation (SMP0002103, PW002091)

Organism: Escherichia coli
Category: Metabolite Pathway / Metabolic

Description
The degradation of of adenosine nucleotides starts with AMP reacting with water through a nucleoside monophosphate phosphatase results in the release of phosphate and a adenosine. Adenosine reacts with water and hydrogen ion through an adenosine deaminase resulting in the release of ammonium and a inosine. Inosine reacts with phosphate through a inosine phosphorylase resulting in the release of an alpha-D-ribose-1-phosphate and an hypoxanthine. Hypoxanthine reacts with a water molecule and a NAD molecule through an hypoxanthine hydroxylase resulting in the release of an hydrogen ion, an NADH and a xanthine. Xanthine in turn is degraded by reacting with a water molecule and a NAD through xanthine NAD oxidoreductase resulting in the release of NADH, a hydrogen ion and urate.

Reactions
1. Water + Adenosine monophosphate => Adenosine + Phosphate; catalysed by acid phosphatase / phosphotransferase (ushA, phoA, aphA); EC 3.1.3.2
2. Water + Adenosine + Hydrogen Ion => Ammonium + Inosine; catalysed by Adenosine deaminase (add); EC 3.5.4.4
3. Inosine + Phosphate => Ribose 1-phosphate + Hypoxanthine; catalysed by purine nucleoside phosphorylase (deoD)
4. Water + NAD + Hypoxanthine => NADH + Hydrogen Ion + Xanthine; catalysed by xanthine dehydrogenase (xdhA, xdhB, xdhC); EC 1.17.1.4
5. Water + Xanthine + NAD => NADH + Uric acid + Hydrogen Ion; catalysed by xanthine dehydrogenase (xdhA, xdhB, xdhC)

Proteins
Protein ushA (ushA, P07024); Purine nucleoside phosphorylase deoD-type (deoD, P0ABP8); Class B acid phosphatase (aphA, P0AE22); Adenosine deaminase (add, P22333); Alkaline phosphatase (phoA, P00634); Xanthine dehydrogenase molybdenum-binding subunit (xdhA, Q46799); Xanthine dehydrogenase iron-sulfur-binding subunit (xdhC, Q46801); Xanthine dehydrogenase FAD-binding subunit (xdhB, Q46800)

Metabolites
Adenosine; Adenosine monophosphate; Ammonium; Hydrogen Ion; Hypoxanthine; Inosine; NAD; NADH; Phosphate; Ribose 1-phosphate; Uric acid; Water; Xanthine

References
PMID 10986234, PMID 9011040, PMID 8265357, PMID 9278503, PMID 3012467, PMID 16738553, PMID 3045828, PMID 2345142, PMID 6273802, PMID 1998686, PMID 9097039, PMID 1714590, PMID 7610040